A compound

[Properties]
  Formula: C7H10N2OS
  Exact mass: 170.0514
  Mol weight: 170.23

This compound is Propylthiouracil.
KEGG compound C07569

[Comment]
  Same as: D00562

[Cross-references]
  CAS: 51-52-5
  PubChem: 9772
  ChEBI: 8502
  PDB-CCD: 3CJ[PDBj]
  NIKKAJI: J1.363C
